acetochlor
Rattus norvegicus, Comparative Toxicogenomics Database, MeSH C043377

Effects on cell and tissue processes:
- acetochlor inhibits the reaction [Triiodothyronine results in increased positive regulation of DNA-binding transcription factor activity], in Pituitary Gland, Cell Line, Tumor (PMID 28973306)
